Relations of Homo sapiens KRTAP9-3 in Comparative Toxicogenomics Database, through Pathway Commons

KRTAP9-3 is affected by Arsenic [PMID 25304211]; Resveratrol [PMID 23557933]; aflatoxin B1 [PMID 27153756]; benzo[a]pyrene [PMID 27901495].